Curated chemical-gene interactions, Comparative Toxicogenomics Database (part 38 of 72)
Organism: Homo sapiens

- [Gasoline results in increased abundance of [the compound co-treated with Polycyclic Aromatic Hydrocarbons]] which results in decreased expression of MYADM mRNA (PMID 29432896)
- [Air Pollutants results in increased abundance of the compound analog] which results in decreased expression of MYB mRNA (PMID 38156290)
- [Air Pollutants results in increased abundance of the compound] which results in decreased expression of MYB mRNA (PMID 38156290)
- [[Vehicle Emissions results in increased abundance of Air Pollutants] which results in increased abundance of the compound] which results in increased expression of MYBL1 mRNA (PMID 29980036)
- [Air Pollutants results in increased abundance of [Carbon co-treated with the compound]] which results in increased expression of MYD88 mRNA (PMID 31268311)
- [Air Pollutants results in increased abundance of [the compound co-treated with Carbon co-treated with Sulfur Dioxide co-treated with Nitrogen Oxides]] which results in increased expression of MYD88 mRNA (PMID 31268311)
- [Air Pollutants results in increased abundance of the compound] which results in decreased expression of MYD88 mRNA (PMID 37586242, 38200189)
- [Air Pollutants results in increased abundance of the compound] which results in increased expression of MYD88 protein (PMID 35795853)
- CU-CPT22 inhibits the reaction [the compound results in increased expression of MYD88 mRNA] (PMID 39189708)
- CU-CPT22 inhibits the reaction [the compound results in increased expression of MYD88 protein] (PMID 39189708)
- ethyl 6-(N-(2-chloro-4-fluorophenyl)sulfamoyl)cyclohex-1-ene-1-carboxylate inhibits the reaction [the compound results in increased expression of MYD88 mRNA] (PMID 39189708)
- ethyl 6-(N-(2-chloro-4-fluorophenyl)sulfamoyl)cyclohex-1-ene-1-carboxylate inhibits the reaction [the compound results in increased expression of MYD88 protein] (PMID 39189708)
- salvianolic acid B inhibits the reaction [[Air Pollutants results in increased abundance of the compound] which results in increased expression of MYD88 protein] (PMID 35795853)
- ST2825 inhibits the reaction [[Air Pollutants results in increased abundance of the compound] which results in increased expression of MYD88 protein] (PMID 35795853)
- [[Gasoline co-treated with Ethanol] results in increased abundance of [the compound co-treated with Polycyclic Aromatic Hydrocarbons]] which results in increased expression of MYDGF mRNA (PMID 29432896)
- 2-methyl-2H-pyrazole-3-carboxylic acid (2-methyl-4-o-tolylazophenyl)amide inhibits the reaction [the compound results in decreased expression of MYEOV mRNA] (PMID 28655636)
- [Air Pollutants results in increased abundance of the compound] which results in decreased expression of MYEOV mRNA (PMID 38156290)
- [Vehicle Emissions results in increased abundance of the compound] which results in decreased expression of MYEOV mRNA (PMID 38156290)
- [Vehicle Emissions results in increased abundance of the compound] which results in increased expression of MYEOV mRNA (PMID 36877189)
- [Air Pollutants results in increased abundance of the compound] which results in increased expression of MYH11 mRNA (PMID 37586242)
- [Air Pollutants results in increased abundance of the compound] which results in increased expression of MYH14 mRNA (PMID 37586242)
- [Vehicle Emissions results in increased abundance of the compound] which results in decreased expression of MYH14 mRNA (PMID 36877189)
- [Air Pollutants results in increased abundance of the compound] which results in increased expression of MYH3 mRNA (PMID 38156290)
- [[Gasoline co-treated with 1-Butanol] results in increased abundance of [the compound co-treated with Polycyclic Aromatic Hydrocarbons]] which results in increased expression of MYH9 mRNA (PMID 29432896)
- [[Gasoline co-treated with isobutyl alcohol] results in increased abundance of [the compound co-treated with Polycyclic Aromatic Hydrocarbons]] which results in increased expression of MYH9 mRNA (PMID 29432896)
- [Gasoline results in increased abundance of [the compound co-treated with Polycyclic Aromatic Hydrocarbons]] which results in increased expression of MYH9 mRNA (PMID 29432896)
- [Air Pollutants results in increased abundance of the compound] which results in increased expression of MYL5 mRNA (PMID 38156290)
- [Air Pollutants results in increased abundance of the compound] which results in decreased expression of MYL6 mRNA (PMID 38156290)
- [[Gasoline co-treated with isobutyl alcohol] results in increased abundance of [the compound co-treated with Polycyclic Aromatic Hydrocarbons]] which results in decreased expression of MYL6 mRNA (PMID 29432896)
- [[Gasoline co-treated with isobutyl alcohol] results in increased abundance of [the compound co-treated with Polycyclic Aromatic Hydrocarbons]] which results in decreased expression of MYL6B mRNA (PMID 29432896)
- [Air Pollutants results in increased abundance of the compound analog] which results in decreased expression of MYL9 mRNA (PMID 38156290)
- [Air Pollutants results in increased abundance of the compound] which results in decreased expression of MYL9 mRNA (PMID 38200189)
- [Air Pollutants results in increased abundance of the compound] which results in increased expression of MYL9 mRNA (PMID 37586242)
- [[Gasoline co-treated with 1-Butanol] results in increased abundance of [the compound co-treated with Polycyclic Aromatic Hydrocarbons]] which results in increased expression of MYL9 mRNA (PMID 29432896)
- [[Gasoline co-treated with isobutyl alcohol] results in increased abundance of [the compound co-treated with Polycyclic Aromatic Hydrocarbons]] which results in increased expression of MYL9 mRNA (PMID 29432896)
- [Air Pollutants results in increased abundance of the compound] which results in decreased expression of MYLIP mRNA (PMID 38156290)
- 2-methyl-2H-pyrazole-3-carboxylic acid (2-methyl-4-o-tolylazophenyl)amide inhibits the reaction [the compound results in decreased expression of MYLK mRNA] (PMID 28655636)
- [Air Pollutants results in increased abundance of the compound analog] which results in decreased expression of MYLK mRNA (PMID 38156290)
- [Air Pollutants results in increased abundance of the compound] which results in decreased expression of MYLK mRNA (PMID 38156290)
- [Vehicle Emissions results in increased abundance of the compound] which results in decreased expression of MYO10 mRNA (PMID 36877189)
- [Air Pollutants results in increased abundance of the compound analog] which results in decreased expression of MYO18A mRNA (PMID 38156290)
- [Air Pollutants results in increased abundance of the compound] which results in decreased expression of MYO18A mRNA (PMID 38156290)
- [[Gasoline co-treated with isobutyl alcohol] results in increased abundance of [the compound co-treated with Polycyclic Aromatic Hydrocarbons]] which results in increased expression of MYO1B mRNA (PMID 29432896)
- [Vehicle Emissions results in increased abundance of the compound] which results in decreased expression of MYO1B mRNA (PMID 36877189)
- [Air Pollutants results in increased abundance of the compound] which results in increased expression of MYO1D mRNA (PMID 37586242)
- [Air Pollutants results in increased abundance of the compound] which results in increased expression of MYO1G mRNA (PMID 37586242)
- [Air Pollutants results in increased abundance of the compound] which results in increased expression of MYO5B mRNA (PMID 38156290)
- [Vehicle Emissions results in increased abundance of the compound] which results in increased expression of MYO6 mRNA (PMID 36877189)
- [[Gasoline co-treated with 1-Butanol] results in increased abundance of [the compound co-treated with Polycyclic Aromatic Hydrocarbons]] which results in increased expression of MYOF mRNA (PMID 29432896)
- [Gasoline results in increased abundance of [the compound co-treated with Polycyclic Aromatic Hydrocarbons]] which results in increased expression of MYOF mRNA (PMID 29432896)
- [Air Pollutants results in increased abundance of the compound analog] which results in decreased expression of MYORG mRNA (PMID 38156290)
- [Air Pollutants results in increased abundance of the compound] which results in decreased expression of MYORG mRNA (PMID 38156290)
- [Vehicle Emissions results in increased abundance of the compound] which results in increased expression of MYRF mRNA (PMID 36877189)
- [Air Pollutants results in increased abundance of the compound] which results in increased expression of MZB1 mRNA (PMID 37586242)
- [[Gasoline co-treated with 1-Butanol] results in increased abundance of [the compound co-treated with Polycyclic Aromatic Hydrocarbons]] which affects the expression of MZF1 mRNA (PMID 29432896)
- [[Gasoline co-treated with Ethanol] results in increased abundance of [the compound co-treated with Polycyclic Aromatic Hydrocarbons]] which results in increased expression of MZF1 mRNA (PMID 29432896)
- [[Gasoline co-treated with isobutyl alcohol] results in increased abundance of [the compound co-treated with Polycyclic Aromatic Hydrocarbons]] which results in decreased expression of MZF1 mRNA (PMID 29432896)
- [Gasoline results in increased abundance of [the compound co-treated with Polycyclic Aromatic Hydrocarbons]] which results in decreased expression of MZF1 mRNA (PMID 29432896)
- [Air Pollutants results in increased abundance of the compound] which results in decreased expression of MZT1 mRNA (PMID 37586242)
- [[Gasoline co-treated with Ethanol] results in increased abundance of [the compound co-treated with Polycyclic Aromatic Hydrocarbons]] which results in decreased expression of MZT1 mRNA (PMID 29432896)
- [[Gasoline co-treated with isobutyl alcohol] results in increased abundance of [the compound co-treated with Polycyclic Aromatic Hydrocarbons]] which results in increased expression of MZT2A mRNA (PMID 29432896)
- [Air Pollutants results in increased abundance of the compound] which results in decreased expression of N4BP2 mRNA (PMID 37586242)
- [Air Pollutants results in increased abundance of the compound] which results in increased expression of N4BP2 mRNA (PMID 38156290)
- [Vehicle Emissions results in increased abundance of the compound] which results in increased expression of N4BP2L2 mRNA (PMID 36877189)
- [Vehicle Emissions results in increased abundance of the compound] which results in decreased expression of NAA10 mRNA (PMID 36877189)
- [Air Pollutants results in increased abundance of the compound] which results in decreased expression of NAA38 mRNA (PMID 37586242, 38156290)
- [Air Pollutants results in increased abundance of the compound] which results in decreased expression of NAA40 mRNA (PMID 37586242)
- [Air Pollutants results in increased abundance of the compound] which results in decreased expression of NAA50 mRNA (PMID 37586242)
- 2-methyl-2H-pyrazole-3-carboxylic acid (2-methyl-4-o-tolylazophenyl)amide inhibits the reaction [the compound results in decreased expression of NAA80 mRNA] (PMID 28655636)
- [Air Pollutants results in increased abundance of the compound analog] which results in decreased expression of NAA80 mRNA (PMID 38156290)
- [Air Pollutants results in increased abundance of the compound] which results in decreased expression of NAA80 mRNA (PMID 38156290)
- [Air Pollutants results in increased abundance of the compound] which affects the methylation of NAALAD2 gene (PMID 35835166)
- [Air Pollutants results in increased abundance of the compound] which results in increased expression of NAALADL1 mRNA (PMID 38156290)
- [Vehicle Emissions results in increased abundance of the compound] which results in decreased expression of NAB2 mRNA (PMID 36877189)
- [Air Pollutants results in increased abundance of the compound] which results in decreased expression of NABP1 mRNA (PMID 37586242)
- [Vehicle Emissions results in increased abundance of the compound] which affects the expression of NABP2 mRNA (PMID 36877189)
- [Vehicle Emissions results in increased abundance of the compound] which results in increased expression of NACA mRNA (PMID 36877189)
- [Air Pollutants results in increased abundance of the compound] which results in decreased expression of NACAD mRNA (PMID 38156290)
- [Air Pollutants results in increased abundance of the compound] which results in increased expression of NACC1 mRNA (PMID 37586242)
- [Air Pollutants results in increased abundance of the compound] which results in decreased expression of NAE1 mRNA (PMID 37586242)
- [Air Pollutants results in increased abundance of the compound] which results in decreased expression of NAF1 mRNA (PMID 37586242)
- [Air Pollutants results in increased abundance of the compound] which results in increased expression of NAF1 mRNA (PMID 38156290)
- [Air Pollutants results in increased abundance of the compound] which results in decreased expression of NAGK mRNA (PMID 37586242)
- [Air Pollutants results in increased abundance of the compound analog] which results in decreased expression of NAGLU mRNA (PMID 38156290)
- [Air Pollutants results in increased abundance of the compound analog] which results in increased expression of NAGS mRNA (PMID 38156290)
- [[Gasoline co-treated with 1-Butanol] results in increased abundance of [the compound co-treated with Polycyclic Aromatic Hydrocarbons]] which results in increased expression of NALT1 mRNA (PMID 29432896)
- [Air Pollutants results in increased abundance of the compound analog] which results in increased expression of NAMPT mRNA (PMID 38156290)
- [Air Pollutants results in increased abundance of the compound] which results in increased expression of NAMPT mRNA (PMID 38156290)
- [Vehicle Emissions results in increased abundance of the compound] which results in increased expression of NAMPT mRNA (PMID 36877189)
- Acetylcysteine inhibits the reaction [the compound results in decreased expression of NANOG protein] (PMID 32745510)
- [Air Pollutants results in increased abundance of the compound] which results in decreased expression of NANOS1 mRNA (PMID 37586242)
- [Air Pollutants results in increased abundance of the compound] which results in decreased expression of NANP mRNA (PMID 37586242)
- [Air Pollutants results in increased abundance of the compound] which results in decreased expression of NAP1L1 mRNA (PMID 37586242)
- [Air Pollutants results in increased abundance of the compound] which results in decreased expression of NAP1L3 mRNA (PMID 37586242)
- [Air Pollutants results in increased abundance of the compound] which results in decreased expression of NAP1L5 mRNA (PMID 37586242)
- [Air Pollutants results in increased abundance of the compound] which results in increased expression of NAPB mRNA (PMID 38156290)
- [Air Pollutants results in increased abundance of the compound analog] which results in decreased expression of NAPEPLD mRNA (PMID 38156290)
- [Air Pollutants results in increased abundance of the compound] which results in decreased expression of NAPEPLD mRNA (PMID 38156290)
- [Air Pollutants results in increased abundance of the compound] which results in decreased expression of NAPRT mRNA (PMID 38156290)
- [Air Pollutants results in increased abundance of the compound] which results in decreased expression of NARF mRNA (PMID 38156290)
- [Air Pollutants results in increased abundance of the compound] which results in decreased expression of NARS1 mRNA (PMID 37586242)
- [Air Pollutants results in increased abundance of the compound analog] which results in increased expression of NARS2 mRNA (PMID 38156290)
- [Air Pollutants results in increased abundance of the compound] which results in decreased expression of NARS2 mRNA (PMID 37586242)
- [[Gasoline co-treated with isobutyl alcohol] results in increased abundance of [the compound co-treated with Polycyclic Aromatic Hydrocarbons]] which results in decreased expression of NASP mRNA (PMID 29432896)
- [Air Pollutants results in increased abundance of the compound] which results in decreased expression of NAT1 mRNA (PMID 37586242)
- [Air Pollutants results in increased abundance of the compound analog] which results in decreased expression of NAT14 mRNA (PMID 38156290)
- [Air Pollutants results in increased abundance of the compound] which results in decreased expression of NAT14 mRNA (PMID 38156290)
- NAT2 gene SNP affects the susceptibility to [Air Pollutants results in increased abundance of the compound] (PMID 29681089)
- [Air Pollutants results in increased abundance of the compound] which results in increased expression of NAT8L mRNA (PMID 38156290)
- [[Gasoline co-treated with Ethanol] results in increased abundance of [the compound co-treated with Polycyclic Aromatic Hydrocarbons]] which results in increased expression of NAT9 mRNA (PMID 29432896)
- [[Gasoline co-treated with Ethanol] results in increased abundance of [the compound co-treated with Polycyclic Aromatic Hydrocarbons]] which results in decreased expression of NAV2 mRNA (PMID 29432896)
- [[Gasoline co-treated with isobutyl alcohol] results in increased abundance of [the compound co-treated with Polycyclic Aromatic Hydrocarbons]] which results in decreased expression of NAV2 mRNA (PMID 29432896)
- [Gasoline results in increased abundance of [the compound co-treated with Polycyclic Aromatic Hydrocarbons]] which results in decreased expression of NAV2 mRNA (PMID 29432896)
- [Vehicle Emissions results in increased abundance of the compound] which results in decreased expression of NAV2 mRNA (PMID 36877189)
- [Air Pollutants results in increased abundance of the compound] which results in increased expression of NBAT1 mRNA (PMID 37586242)
- [Air Pollutants results in increased abundance of the compound analog] which results in increased expression of NBEA mRNA (PMID 38156290)
- [Air Pollutants results in increased abundance of the compound] which results in increased expression of NBEA mRNA (PMID 38156290)
- [Air Pollutants results in increased abundance of the compound] which results in decreased expression of NBEAL2 mRNA (PMID 38156290)
- [Air Pollutants results in increased abundance of the compound] which results in increased expression of NBEAL2 mRNA (PMID 37586242)
- [Vehicle Emissions results in increased abundance of the compound] which results in decreased expression of NBEAL2 mRNA (PMID 36877189)
- [Air Pollutants results in increased abundance of the compound] which results in increased expression of NBEAP1 mRNA (PMID 37586242)
- 2-methyl-2H-pyrazole-3-carboxylic acid (2-methyl-4-o-tolylazophenyl)amide inhibits the reaction [the compound results in increased expression of NBL1 mRNA] (PMID 28655636)
- [Vehicle Emissions results in increased abundance of the compound] which affects the expression of NBL1 mRNA (PMID 36877189)
- [Air Pollutants results in increased abundance of the compound] which results in increased expression of NBPF11 mRNA (PMID 38156290)
- [Vehicle Emissions results in increased abundance of the compound] which results in increased expression of NBPF3 mRNA (PMID 36877189)
- [Air Pollutants results in increased abundance of the compound analog] which results in increased expression of NBPF8 mRNA (PMID 38156290)
- [Air Pollutants results in increased abundance of the compound] which results in increased expression of NBPF8 mRNA (PMID 38156290)
- [Air Pollutants results in increased abundance of the compound] which results in increased expression of NBR2 mRNA (PMID 38156290)
- [Air Pollutants results in increased abundance of the compound] which results in decreased expression of NCAM1 mRNA (PMID 38156290)
- [Air Pollutants results in increased abundance of the compound] which results in decreased expression of NCAPD2 mRNA (PMID 38156290)
- [[Gasoline co-treated with isobutyl alcohol] results in increased abundance of [the compound co-treated with Polycyclic Aromatic Hydrocarbons]] which results in decreased expression of NCAPD2 mRNA (PMID 29432896)
- [Gasoline results in increased abundance of [the compound co-treated with Polycyclic Aromatic Hydrocarbons]] which results in decreased expression of NCAPD2 mRNA (PMID 29432896)
- [Air Pollutants results in increased abundance of the compound] which results in decreased expression of NCAPD3 mRNA (PMID 37586242)
- [Air Pollutants results in increased abundance of the compound] which results in decreased expression of NCAPG2 mRNA (PMID 37586242)
- [Air Pollutants results in increased abundance of the compound] which results in decreased expression of NCAPH mRNA (PMID 37586242)
- [Vehicle Emissions results in increased abundance of the compound] which results in decreased expression of NCAPH2 mRNA (PMID 36877189)
- [Air Pollutants results in increased abundance of the compound analog] which results in decreased expression of NCCRP1 mRNA (PMID 38156290)
- [Air Pollutants results in increased abundance of the compound] which results in decreased expression of NCCRP1 mRNA (PMID 38156290)
- [Air Pollutants results in increased abundance of the compound] which results in decreased expression of NCEH1 mRNA (PMID 37586242)
- [Air Pollutants results in increased abundance of the compound] which results in increased expression of NCF1 protein (PMID 37263574)
- [Vitamin B 6 co-treated with Vitamin B 12 co-treated with Folic Acid] inhibits the reaction [[Air Pollutants results in increased abundance of the compound] which results in increased expression of NCF1 protein] (PMID 37263574)
- [Air Pollutants results in increased abundance of the compound] which results in increased expression of NCF2 mRNA (PMID 38156290)
- [Air Pollutants results in increased abundance of the compound] which results in decreased expression of NCK1 mRNA (PMID 37586242)
- [[Gasoline co-treated with Ethanol] results in increased abundance of [the compound co-treated with Polycyclic Aromatic Hydrocarbons]] which results in decreased expression of NCK1 mRNA (PMID 29432896)
- [Air Pollutants results in increased abundance of the compound] which results in decreased expression of NCKAP1 mRNA (PMID 37586242)
- [[Gasoline co-treated with 1-Butanol] results in increased abundance of [the compound co-treated with Polycyclic Aromatic Hydrocarbons]] which results in decreased expression of NCKIPSD mRNA (PMID 29432896)
- [Gasoline results in increased abundance of [the compound co-treated with Polycyclic Aromatic Hydrocarbons]] which results in decreased expression of NCKIPSD mRNA (PMID 29432896)
- [Vehicle Emissions results in increased abundance of the compound] which results in increased expression of NCOA1 mRNA (PMID 36877189)
- 4-phenylbutyric acid inhibits the reaction [the compound results in increased expression of NCOA4 protein] (PMID 36700298)
- [Air Pollutants results in increased abundance of the compound] which results in decreased expression of NCOA4 mRNA (PMID 37586242)
- Chloroquine inhibits the reaction [the compound results in increased expression of NCOA4 protein] (PMID 36700298)
- [Gasoline results in increased abundance of [the compound co-treated with Polycyclic Aromatic Hydrocarbons]] which results in increased expression of NCOA7 mRNA (PMID 29432896)
- [Vehicle Emissions results in increased abundance of the compound] which results in increased expression of NCOR1 mRNA (PMID 36877189)
- [Air Pollutants results in increased abundance of the compound] which results in increased expression of NCOR2 mRNA (PMID 37586242)
- [Air Pollutants results in increased abundance of the compound analog] which results in increased expression of NCR3LG1 mRNA (PMID 38156290)
- [Air Pollutants results in increased abundance of the compound] which results in increased expression of NCR3LG1 mRNA (PMID 38156290)
- [Air Pollutants results in increased abundance of the compound] which results in increased expression of NCS1 mRNA (PMID 38156290)
- [[Gasoline co-treated with 1-Butanol] results in increased abundance of [the compound co-treated with Polycyclic Aromatic Hydrocarbons]] which results in increased expression of NCSTN mRNA (PMID 29432896)
- [Air Pollutants results in increased abundance of the compound] which results in decreased expression of ND1 mRNA (PMID 38200189)
- [Air Pollutants results in increased abundance of the compound] which results in decreased expression of ND2 mRNA (PMID 38200189)
- [Air Pollutants results in increased abundance of the compound] which results in decreased expression of ND3 mRNA (PMID 35653832, 38156290, 38200189)
- [Air Pollutants results in increased abundance of the compound] which results in decreased expression of ND4 mRNA (PMID 38156290, 38200189)
- [Air Pollutants results in increased abundance of the compound] which results in decreased expression of ND4L mRNA (PMID 38200189)
- [Air Pollutants results in increased abundance of the compound] which results in decreased expression of ND5 mRNA (PMID 38200189)
- [Air Pollutants results in increased abundance of the compound] which results in increased mutagenesis of ND5 gene (PMID 34785263)
- [Air Pollutants results in increased abundance of the compound analog] which results in decreased expression of ND6 mRNA (PMID 38156290)
- [Air Pollutants results in increased abundance of the compound] which results in decreased expression of ND6 mRNA (PMID 38156290, 38200189)
- [Air Pollutants results in increased abundance of the compound] which results in decreased expression of NDC1 mRNA (PMID 37586242)
- [Air Pollutants results in increased abundance of the compound] which results in decreased expression of NDC80 mRNA (PMID 37586242)
- [Air Pollutants results in increased abundance of the compound] which results in increased expression of NDEL1 mRNA (PMID 38156290)
- [Air Pollutants results in increased abundance of the compound] which results in decreased expression of NDFIP1 mRNA (PMID 37586242)
- [Air Pollutants results in increased abundance of the compound] which results in decreased expression of NDFIP2 mRNA (PMID 37586242)
- [Air Pollutants results in increased abundance of the compound] which results in decreased expression of NDN mRNA (PMID 37586242)
- [Air Pollutants results in increased abundance of the compound] which results in increased expression of NDNF mRNA (PMID 37586242)
- [Air Pollutants results in increased abundance of the compound] which results in decreased expression of NDP mRNA (PMID 37586242)
- [Air Pollutants results in increased abundance of the compound] which results in increased expression of NDRG1 mRNA (PMID 38156290)
- [[Gasoline co-treated with 1-Butanol] results in increased abundance of [the compound co-treated with Polycyclic Aromatic Hydrocarbons]] which results in increased expression of NDRG1 mRNA (PMID 29432896)
- [[Gasoline co-treated with Ethanol] results in increased abundance of [the compound co-treated with Polycyclic Aromatic Hydrocarbons]] which results in increased expression of NDRG1 mRNA (PMID 29432896)
- [[Gasoline co-treated with isobutyl alcohol] results in increased abundance of [the compound co-treated with Polycyclic Aromatic Hydrocarbons]] which results in increased expression of NDRG1 mRNA (PMID 29432896)
- [Gasoline results in increased abundance of [the compound co-treated with Polycyclic Aromatic Hydrocarbons]] which results in increased expression of NDRG1 mRNA (PMID 29432896)
- [Air Pollutants results in increased abundance of the compound] which results in decreased expression of NDRG3 mRNA (PMID 38156290)
- [Air Pollutants results in increased abundance of the compound] which results in decreased expression of NDRG4 mRNA (PMID 38156290)
- [Air Pollutants results in increased abundance of the compound] which results in increased expression of NDRG4 mRNA (PMID 37586242)
- [Air Pollutants results in increased abundance of the compound] which results in decreased expression of NDST2 mRNA (PMID 38156290)
- [Air Pollutants results in increased abundance of the compound] which results in decreased expression of NDUFA1 mRNA (PMID 38156290)
- [Air Pollutants results in increased abundance of the compound] which results in increased expression of NDUFA1 mRNA (PMID 34015297)
- [Air Pollutants results in increased abundance of the compound] which affects the expression of NDUFA11 mRNA (PMID 35091019)
- [[Gasoline co-treated with 1-Butanol] results in increased abundance of [the compound co-treated with Polycyclic Aromatic Hydrocarbons]] which results in increased expression of NDUFA11 mRNA (PMID 29432896)
- [Air Pollutants results in increased abundance of the compound] which results in decreased expression of NDUFA12 mRNA (PMID 37586242)
- [[Gasoline co-treated with isobutyl alcohol] results in increased abundance of [the compound co-treated with Polycyclic Aromatic Hydrocarbons]] which results in decreased expression of NDUFA12 mRNA (PMID 29432896)
- oxidized-L-alpha-1-palmitoyl-2-arachidonoyl-sn-glycero-3-phosphorylcholine promotes the reaction [the compound affects the expression of NDUFA13 mRNA] (PMID 17655762)
- the compound promotes the reaction [oxidized-L-alpha-1-palmitoyl-2-arachidonoyl-sn-glycero-3-phosphorylcholine affects the expression of NDUFA13 mRNA] (PMID 17655762)
- 2-methyl-2H-pyrazole-3-carboxylic acid (2-methyl-4-o-tolylazophenyl)amide inhibits the reaction [the compound results in decreased expression of NDUFA2 mRNA] (PMID 28655636)
- [Air Pollutants results in increased abundance of the compound] which results in decreased expression of NDUFA2 mRNA (PMID 38156290)
- [Air Pollutants results in increased abundance of the compound analog] which results in decreased expression of NDUFA3 mRNA (PMID 38156290)
- [Air Pollutants results in increased abundance of the compound] which results in decreased expression of NDUFA3 mRNA (PMID 38156290)
- [[Gasoline co-treated with 1-Butanol] results in increased abundance of [the compound co-treated with Polycyclic Aromatic Hydrocarbons]] which results in increased expression of NDUFA3 mRNA (PMID 29432896)
- [Air Pollutants results in increased abundance of the compound] which results in decreased expression of NDUFA5 mRNA (PMID 37586242)

Compound: Particulate Matter (MeSH D052638)
